# Gprotein
Organism: Homo sapiens
Source: Wang, function

Members (10):
- GNA11, GNA12, GNA13, GNAI3, GNAO1, GNAQ, GNAS, GNAZ, GNB2, RGS2